Two-component sensor RocS2 (rocsS2, PA3044)

Organism: Pseudomonas aeruginosa PAO1
Location: Cytoplasmic Membrane
General function: phosphorylation, phosphorelay signal transduction system, signal transduction
Specific function: phosphorelay sensor kinase activity, transferase activity, transferring phosphorus-containing groups, signal transducer activity